# ADA-ADORA2B complex

Organism: Homo sapiens
Source: CORUM
Cell line: CHO cells; Jurkat J32 T lymphocytes
Purification: coimmunoprecipitation
Reference: PMID 11125033

Binding of ADA to A2BR increases the affinity of the agonist 5'-N-ethylcarboxamidoadenosine and cAMP production. This effect occurs even when ADA devoid of enzyme activity is used. Therefore, in lymphocytes, cell surface ADA, apart from degrading extracellular adenosine, regulates those actions of adenosine that are mediated via adenosine receptors of the A2B subtype (PMID: 11125033).

Subunits (2):
- ADA (adenosine deaminase): Adenosine deaminase
- ADORA2B (adenosine A2b receptor): Adenosine receptor A2b

Functions: G protein-coupled adenosine receptor signaling pathway; purine nucleotide metabolic process; cAMP biosynthetic process; G protein-coupled receptor signaling pathway; G protein-coupled purinergic nucleotide receptor signaling pathway
